IFN alpha signaling pathway(JAK1 TYK2 STAT1 STAT3) ( IFN alpha signaling(JAK1 TYK2 STAT1 STAT2 STAT3) )
Source: INOH, through Pathway Commons. Organism: Homo sapiens.
Pathway Commons derived these pairs by rule from the database's reactions. Any PMIDs belong to those reactions, and may not test the pair. Where INOH names a whole class, such as kinases, every member is listed, tested or not.

Network:
JAK1 changes the state of IFNAR1 [PMID 7526154, 8605876, 9287210, 12040185, 15541651, 15561601]; STAT1 [PMID 1281555, 7510216, 7512451, 7514165, 7521688, 7537214 and 183 more]; STAT3 [PMID 7510216, 7512451, 7521688, 7528668, 7537214, 7544001 and 67 more].
TYK2 changes the state of IFNAR1 [PMID 7526154, 8605876, 9121453, 9287210, 12040185, 12220192 and 4 more]; STAT1 [PMID 7510216, 7512451, 7521688, 8140422, 8197134, 8232552 and 170 more]; STAT3 [PMID 7510216, 7512451, 7521688, 7722452, 8140422, 8626374 and 50 more].
JAK1 controls phosphorylation of IFNAR1, IFNAR2 [PMID 9287210, 12040185, 15541651, 15561601]; STAT1 [PMID 1281555, 7510216, 7514165, 7537214, 7544001, 7690989 and 154 more]; STAT3 [PMID 7528668, 7537214, 7544001, 7568001, 7678052, 7719937 and 27 more].
TYK2 controls phosphorylation of IFNAR1 [PMID 8605876, 9121453, 9287210, 12040185, 12220192, 15541651 and 3 more]; IFNAR2 [PMID 9287210, 12040185, 15541651, 15561601]; STAT1 [PMID 7510216, 8197134, 9153303, 9454765, 9724754, 10201984 and 147 more]; STAT3 [PMID 7722452, 8782827, 9038232, 9153303, 10201984, 10433356 and 22 more].
Found in complexes with one another: IFNAR1, IFNAR2, JAK1, STAT1, STAT3, TYK2 [PMID 8662591, 10049744, 10433356, 10493588, 10851054, 10857556 and 16 more].
Found in complexes with one another: IFNA1, IFNAR1, IFNAR2, JAK1, TYK2 [PMID 12040185, 14681455, 15561601, 23046138, 30936491].
Found in complexes with one another: IFNA10, IFNAR1, IFNAR2, JAK1, TYK2 [PMID 12040185, 14681455, 15561601, 23046138, 30936491].
Found in complexes with one another: IFNA13, IFNAR1, IFNAR2, JAK1, TYK2 [PMID 12040185, 14681455, 15561601, 23046138, 30936491].
Found in complexes with one another: IFNA14, IFNAR1, IFNAR2, JAK1, TYK2 [PMID 12040185, 14681455, 15561601, 23046138, 30936491].
Found in complexes with one another: IFNA16, IFNAR1, IFNAR2, JAK1, TYK2 [PMID 12040185, 14681455, 15561601, 23046138, 30936491].
Found in complexes with one another: IFNA17, IFNAR1, IFNAR2, JAK1, TYK2 [PMID 12040185, 14681455, 15561601, 23046138, 30936491].
Found in complexes with one another: IFNA2, IFNAR1, IFNAR2, JAK1, TYK2 [PMID 12040185, 14681455, 15561601, 21854986, 23046138, 30936491].
Found in complexes with one another: IFNA21, IFNAR1, IFNAR2, JAK1, TYK2 [PMID 12040185, 14681455, 15561601, 23046138, 30936491].
Found in complexes with one another: IFNA4, IFNAR1, IFNAR2, JAK1, TYK2 [PMID 12040185, 14681455, 15561601, 23046138, 30936491].
Found in complexes with one another: IFNA5, IFNAR1, IFNAR2, JAK1, TYK2 [PMID 12040185, 14681455, 15561601, 23046138, 30936491].
Found in complexes with one another: IFNA6, IFNAR1, IFNAR2, JAK1, TYK2 [PMID 12040185, 14681455, 15561601, 23046138, 30936491].
Found in complexes with one another: IFNA7, IFNAR1, IFNAR2, JAK1, TYK2 [PMID 12040185, 14681455, 15561601, 23046138, 30936491].
Found in complexes with one another: IFNA8, IFNAR1, IFNAR2, JAK1, TYK2 [PMID 12040185, 14681455, 15561601, 23046138, 30936491].

Genes (19): IFNA1, IFNA10, IFNA13, IFNA14, IFNA16, IFNA17, IFNA2, IFNA21, IFNA4, IFNA5, IFNA6, IFNA7, IFNA8, IFNAR1, IFNAR2, JAK1, STAT1, STAT3, TYK2